A compound

## Properties
* Formula: C18H32O4
* Exact mass: 312.2301
* Mol weight: 312.44

## Pathways
* Linoleic acid metabolism (map00591)

## Classification
* Lipids > FA  Fatty acyls > FA02 Octadecanoids > FA0200 Other Octadecanoids

This compound is 9,10-12,13-Diepoxyoctadecanoate.
KEGG compound C14836
Also called: 9,10-12,13-Diepoxyoctadecanoic acid

## Cross-references
* PubChem: 17395834
* ChEBI: 34500
* NIKKAJI: J34.601B
